A KEGG ortholog group

## Pathways
ABC transporters (map02010)

## Functional classification
KEGG Orthology (KO) > Brite Hierarchies > Protein families: signaling and cellular processes > Transporters
Enzymes > 7. Translocases > 7.6  Catalysing the translocation of other compounds > 7.6.2  Linked to the hydrolysis of a nucleoside triphosphate > 7.6.2.9  ABC-type quaternary amine transporter
Transporters > ABC transporters, prokaryotic type > Mineral and organic ion transporters > Glycine betaine/proline transporter

This ortholog is glycine betaine/proline transport system ATP-binding protein.
KEGG ortholog K02000
Symbol: proV
EC: 7.6.2.9

## Genes in model organisms
Escherichia coli K-12 MG1655: proV
Bacillus subtilis subsp. subtilis 168: opuAA
Pseudomonas aeruginosa PAO1: PA5094, PA5376

## Cross-references
COG: COG4175
GO: 0015418
TC: 3.A.1.12

## References
Kempf B and Bremer E. OpuA, an osmotically regulated binding protein-dependent transport system for the osmoprotectant glycine betaine in Bacillus subtilis. J Biol Chem 270:16701-13 (1995) PMID:7622480
Stirling DA et al. Molecular characterization of the proU loci of Salmonella typhimurium and Escherichia coli encoding osmoregulated glycine betaine transport systems. Mol Microbiol 3:1025-38 (1989) PMID:2691838
Gowrishankar J. Nucleotide sequence of the osmoregulatory proU operon of Escherichia coli. J Bacteriol 171:1923-31 (1989) PMID:2649479
Ko R and Smith LT. Identification of an ATP-driven, osmoregulated glycine betaine transport system in Listeria monocytogenes. Appl Environ Microbiol 65:4040-8 (1999) doi:10.1128/AEM.65.9.4040-4048.1999
